Pathway figure: E2 action on D2 receptor (D2R) signaling in the lactotroph
Paper: Estrogen regulation of the dopamine-activated GIRK channel in pituitary lactotrophs: implications for regulation of prolactin release during the estrous cycle. Heather R. Christensen, et al. Am J Physiol Regul Integr Comp Physiol. 2011 Sep;301(3):R746-R756. PMC3290005, F7

Caption: Model of E2 action on D2 receptor (D2R) signaling in the lactotroph. On diestrus II (left), the D2R is not coupled to the GIRK channel. Rising levels of circulating E2 (dashed line) during this time, however, result in a functional switch in DA signaling to include GIRK channel activation. This transduction pathway is complete by the morning of proestrus (right), when DA activates membrane hyperpolarization (ΔVM). The more negative membrane potential “primes” the lactotroph population by removing inactivation (illustrated as a ball-and-chain blocker) of voltage-gated Ca2+ channels (VGCC). When DA levels delivered to the AP via the portal vessels (dashed-dotted line) drop on the afternoon of proestrus, the primed lactotrophs depolarize, initiating increased Ca2+ influx through VGCC to support PRL release and to contribute to the PRL surge (solid line). E2 does not induce this functional switch in signaling by acting on the D2R, but by significantly increasing the expression of GIRK channel subunits (solid arrow). E2 may also regulate expression of the G protein βγ subunit isoforms (dotted arrow, ?), which are known to directly bind to and activate the GIRK channel.
